# probable AMP-binding enzyme (PA2557)

Organism: Pseudomonas aeruginosa PAO1
Location: Cytoplasmic
General function: metabolic process
Specific function: catalytic activity